MNXR186932: reaction in the MetaNetX namespace

Reaction: O-[S-2,3-dihydroxybenzoylpantetheine-4'-phosphoryl]-L-serine residue + O-[S-(L-arginyl)pantetheine-4'-phosphoryl]serine residue = ACP + a 2,3-dihydroxybenzoyl-L-arginyl-[L-arginyl-carrier protein]
Not balanced or not checked.
Compounds:
- O-[S-2,3-dihydroxybenzoylpantetheine-4'-phosphoryl]-L-serine residue (MNXM163537; chebi:90610), C21H29N3O11PS*2, charge -1, SMILES [*]N[C@@H](COP(=O)([O-])OCC(C)(C)[C@@H](O)C(=O)NCCC(=O)NCCSC(=O)C1=C(O)C(O)=CC=C1)C([*])=O
- O-[S-(L-arginyl)pantetheine-4'-phosphoryl]serine residue (MNXM743470; chebi:144966), C20H39N7O9PS*2, charge 1, SMILES [*]N[C@@H](COP(=O)([O-])OCC(C)(C)[C@@H](O)C(=O)NCCC(=O)NCCSC(=O)[C@@H]([NH3+])CCCNC(N)=[NH2+])C([*])=O
- ACP (MNXM740696; seedM:cpd11493)
- a 2,3-dihydroxybenzoyl-L-arginyl-[L-arginyl-carrier protein] (MNXM743862; metacycM:DHB-Arginyl-Arginyl-Carrier-Proteins), C27H42N7O12PS*2, charge 0, SMILES [*]N[C@@H](COP(=O)([O-])OCC(C)(C)[C@@H](O)C(=O)NCCC(=O)NCCSC(=O)[C@H](CCCNC(N)=[NH2+])NC(=O)C1=CC=CC(O)=C1O)C([*])=O

The same reaction in each source database:
- ModelSEED rxn46540: 2,3-dihydroxybenzoate-VibB + L-arginyl-arginyl-carrier-proteins = H+ + ACP + DHB-Arginyl-Arginyl-Carrier-Proteins
